Tetrahydrobiopterin in Methanosarcina acetivorans C2A
Subsystem of OptFlux repository model iVS941, a genome-scale metabolic model of Methanosarcina acetivorans C2A. It holds 1 reaction and 1 gene.
The model file names no subsystems; reactions are grouped by the subsystem or pathway that their identifiers have in BiGG, VMH, KEGG or MetaCyc, so a group may be only a fragment of its pathway.

reaction | equation | compartment | EC | gene rule | PMID
PTHPS: 6 pyruvoyltetrahydropterin synthase | 2 Amino 4 hydroxy 6 erythro 1 2 3 trihydroxypropyl dihydropteridine triphosphate => 6 Pyruvoyl 5 6 7 8 tetrahydropterin + Inorganic triphosphate | cytosol | 4.2.3.12 | queD or queD | -